ALK1 signaling events
Source: NCI Pathway Interaction Database, through Pathway Commons. Organism: Homo sapiens.
The pairs below are inferred automatically from reactions and complexes. Any citations are for those, not for the pair itself.

Relations between its molecules:
Ca ++ affects MAPK1, MAPK3 [PMID 1330321, 7898932, 7992057, 8223433, 8226933, 8248196 and 72 more].
GTP affects MAPK1, MAPK3 [PMID 1330321, 7898932, 7992057, 8223433, 8226933, 8248196 and 68 more].
sphingosine 1-phosphate affects MAPK1, MAPK3 [PMID 1330321, 7898932, 7992057, 8223433, 8226933, 8248196 and 71 more].
Each of ACVR2A, ACVR2B changes the state of SMAD1, SMAD5, SMAD9 [PMID 8653785, 9136927, 9748228, 9920917, 11100470, 17068149 and 2 more].
ARRB2 changes the state of MAPK1, MAPK3 [PMID 1330321, 3287375, 7898932, 7992057, 8223433, 8226933 and 100 more].
BMPR2 changes the state of SMAD1 [PMID 8653785, 9136927, 9748228, 9920917, 10504300, 10716993 and 13 more]; SMAD5 [PMID 8653785, 9136927, 9442019, 9748228, 9920917, 10504300 and 15 more]; SMAD9 [PMID 8653785, 9136927, 9748228, 9920917, 10716993, 10814522 and 14 more].
GDF2 changes the state of SMAD1, SMAD5, SMAD9 [PMID 9748228, 9920917, 17068149, 17311849, 19592636].
SMAD7 changes the state of ENG, PPP1CA, TGFB1, TGFBR2 [PMID 16571110]; TGFBR1 [PMID 10444327, 14718519, 16571110, 21947082, 22344298, 23727018].
TGFB1 changes the state of MAPK1, MAPK3 [PMID 1330321, 7898932, 7992057, 8223433, 8226933, 8248196 and 68 more].
Each of ACVR1, TGFBR1 controls phosphorylation of SMAD1, SMAD5, SMAD9 [PMID 9748228, 9920917, 10716993, 11376112, 11376113, 11752631 and 9 more].
Each of ACVR2A, ACVR2B, GDF2 controls phosphorylation of SMAD1, SMAD5, SMAD9 [PMID 9748228, 9920917, 17068149, 17311849, 19592636].
ACVRL1 controls phosphorylation of SMAD1, SMAD5, SMAD9 [PMID 9748228, 9920917, 10716993, 11376112, 11376113, 11752631 and 11 more].
ARRB2 controls phosphorylation of MAPK1, MAPK3 [PMID 1330321, 7898932, 7992057, 8223433, 8226933, 8248196 and 68 more].
BMPR2 controls phosphorylation of SMAD1 [PMID 9748228, 9920917, 10504300, 10716993, 11376112, 11376113 and 10 more]; SMAD5 [PMID 9442019, 9748228, 9920917, 10504300, 10716993, 11376112 and 12 more]; SMAD9 [PMID 9748228, 9920917, 10716993, 10814522, 11376112, 11376113 and 11 more].
Each of CAV1, PPP1CA, TGFB3, TGFBR2 controls phosphorylation of SMAD1, SMAD5, SMAD9 [PMID 9748228, 9920917, 10716993, 11376112, 11376113, 11927558 and 6 more].
CSNK2B controls phosphorylation of SMAD1, SMAD5, SMAD9 [PMID 9748228, 9920917, 10716993, 11376112, 11376113, 11927558 and 8 more].
ENG controls phosphorylation of MAPK1, MAPK3 [PMID 1330321, 7898932, 7992057, 8223433, 8226933, 8248196 and 68 more]; SMAD1, SMAD5, SMAD9 [PMID 9748228, 9920917, 10716993, 11376112, 11376113, 11927558 and 8 more].
SMAD7 controls phosphorylation of ACVRL1, TGFBR1 [PMID 16571110].
TGFB1 controls phosphorylation of MAPK1, MAPK3 [PMID 1330321, 7898932, 7992057, 8223433, 8226933, 8248196 and 68 more]; SMAD1, SMAD5, SMAD9 [PMID 9748228, 9920917, 10716993, 11376112, 11376113, 11927558 and 6 more].
Each of SMAD1, SMAD4, SMAD5, SMAD9 controls expression of ID1 [PMID 11927558, 14580334, 15385967, 15702480, 17311849]; TLX2 [PMID 9748228, 11376112, 11376113].
Found in complexes with one another: ACVRL1, CAV1, ENG, TGFB1, TGFBR1, TGFBR2 [PMID 1333888, 7521335, 8051105, 8679613, 8774881, 8819159 and 15 more].
Found in complexes with one another: ACVRL1, BMPR2, CSNK2B, ENG, GDF2 [PMID 11752591, 15871923].
Found in complexes with one another: ACVRL1, ENG, PPP1CA, TGFB1, TGFBR1, TGFBR2.
Found in complexes with one another: ACVR2A, ACVRL1, ENG, INHBA [PMID 11752591].
Found in complexes with one another: ACVR2B, ACVRL1, ENG, GDF2 [PMID 11752591].
Found in complexes with one another: ACVRL1, ENG, TGFB3, TGFBR1, TGFBR2 [PMID 11752591, 11850637, 16289576].
Found in complexes with one another: ACVRL1, CSNK2B, FKBP1A, TGFBR1.
Found in complexes with one another: ARRB2, ENG.
Found in complexes with one another: CSNK2B, TGFB1, TGFBR2.
Found in complexes with one another: ACVR2A, GDF2 [PMID 11752591].
Found in complexes with one another: ACVR1, ACVR2A [PMID 11752591].
Found in complexes with one another: ACVR2B, INHBA [PMID 11752591].
Found in complexes with one another: SMAD1, SMAD4 [PMID 10232991, 10775259, 11752591, 14681455, 15871923, 16123801 and 1 more].
Found in complexes with one another: SMAD4, SMAD5 [PMID 11752591, 15871923, 16123801].
Found in complexes with one another: SMAD4, SMAD9 [PMID 11752591, 15871923, 16123801].

Genes (26): ACVR1, ACVR2A, ACVR2B, ACVRL1, ARRB2, BMPR2, CAV1, CSNK2B, ENG, FKBP1A, GDF2, ID1, INHBA, MAPK1, MAPK3, PPP1CA, SMAD1, SMAD4, SMAD5, SMAD7, SMAD9, TGFB1, TGFB3, TGFBR1, TGFBR2, TLX2
Small molecules (3): Ca ++; GTP; sphingosine 1-phosphate